Curated chemical-gene interactions, Comparative Toxicogenomics Database
Organism: Aphis gossypii

Effects on cell and tissue processes:
- [spirotetramat results in decreased response to insecticide] which results in decreased susceptibility to the compound, in Tissues (PMID 28456311)

Compound: cypermethrin (MeSH C017160)
